Organism: Lupinus luteus (European yellow lupine)

Sub-pathway: L-homocysteine from S-adenosyl-L-homocysteine
Step 1 of 1: Adenosylhomocysteinase, gene SAHH, UniProt Q9SP37, EC 3.13.2.1
  S-adenosyl-L-homocysteine + H2O = L-homocysteine + adenosine [RHEA:21708]
  Cofactors: NAD(+)

Pathway: L-homocysteine biosynthesis (amino-acid biosynthesis) in Lupinus luteus (European yellow lupine).
